# BREAKFIELD_PREDICTED_XXX-MIR858X1

Organism: Arabidopsis thaliana
Source: PlantGSEA

Predicted targets of ath-miR858 according to Breakfield et al., Genome Research 2011.

Genes (29):
- AT5G05800 (Myb/SANT-like DNA-binding domain protein)
- CLC-B (chloride channel B)
- CSTF77 (Tetratricopeptide repeat (TPR)-like superfamily protein)
- MYB104 (myb domain protein 104)
- MYB11 (myb domain protein 11)
- MYB111 (myb domain protein 111)
- MYB116 (myb domain protein 116)
- MYB12 (myb domain protein 12)
- MYB120 (myb domain protein 120)
- MYB13 (myb domain protein 13)
- MYB17 (myb domain protein 17)
- MYB19 (myb domain protein 19)
- MYB20 (myb domain protein 20)
- MYB305 (myb domain protein 305)
- MYB37 (myb domain protein 37)
- MYB42 (myb domain protein 42)
- MYB63 (myb domain protein 63)
- MYB65 (myb domain protein 65)
- MYB74 (myb domain protein 74)
- MYB80 (myb domain protein 103)
- MYB83 (myb domain protein 83)
- MYB84 (myb domain protein 84)
- MYB86 (myb domain protein 86)
- MYB87 (myb domain protein 87)
- MYB92 (myb domain protein 92)
- MYB93 (myb domain protein 93)
- MYB97 (myb domain protein 97)
- MYB99 (myb domain protein 99)
- TT2 (Duplicated homeodomain-like superfamily protein)

Collection: other
